MNXR159972: O-antigen group O:45 polymerase yielding a short O antigen length (15 repeat units)

Reaction: Periplasmic O antigen group O:45 polysaccharide with a short chain length (15 repeat units) + 4 undecaprenyl diphosphate = 5 Cytoplasmic O antigen group O:45 repeat unit on undecaprenyl diphosphate carrier
Not balanced or not checked.
Compounds:
- Periplasmic O antigen group O:45 polysaccharide with a short chain length (15 repeat units) (MNXM1092347; biggM:OA45_ST)
- undecaprenyl diphosphate (MNXM1364680; chebi:53042), C55H92O7P2, charge 0, SMILES CC(C)=CCCC(C)=CCCC(C)=CCCC(C)=CCCC(C)=CCCC(C)=CCCC(C)=CCCC(C)=CCCC(C)=CCCC(C)=CCCC(C)=CCOP(=O)(O)OP(=O)(O)O
- Cytoplasmic O antigen group O:45 repeat unit on undecaprenyl diphosphate carrier (MNXM1094382; biggM:udcdpglcnac_b1_3_gal_a1_2_fuc_b1_4_rib_a1_3_fucac_b1_4_glc)

The same reaction in each source database:
- BiGG OA45PST (O-antigen group O:45 polymerase yielding a short O antigen length (15 repeat units)): 4 Undecaprenyl diphosphate + Periplasmic O antigen group O:45 polysaccharide with a short chain length (15 repeat units) = 5 Cytoplasmic O antigen group O:45 repeat unit on undecaprenyl diphosphate carrier
